Ortholog: 2-aminoethylphosphonate transport system permease protein
KEGG ortholog K11083
Symbol: phnU

[Pathways]
- ABC transporters (map02010)

[Functional classification]
- KEGG Orthology (KO) > Brite Hierarchies > Protein families: signaling and cellular processes > Transporters
- Transporters > ABC transporters, prokaryotic type > Mineral and organic ion transporters > 2-Aminoethylphosphonate transporter

[Cross-references]
- COG: COG0555
- TC: 3.A.1.11.5

[References]
- Kim AD et al. The 2-aminoethylphosphonate-specific transaminase of the 2-aminoethylphosphonate degradation pathway. J Bacteriol 184:4134-40 (2002) doi:10.1128/JB.184.15.4134-4140.2002
- Jiang W et al. Molecular cloning, mapping, and regulation of Pho regulon genes for phosphonate breakdown by the phosphonatase pathway of Salmonella typhimurium LT2. J Bacteriol 177:6411-21 (1995) PMID:7592415
